Organism: Beauveria bassiana (strain ARSEF 2860) (White muscardine disease fungus) (Tritirachium shiotae)

Member: Postreplication repair E3 ubiquitin-protein ligase RAD18, gene RAD18, UniProt J5JS29, EC 2.3.2.27
  S-ubiquitinyl-[E2 ubiquitin-conjugating enzyme]-L-cysteine + [acceptor protein]-L-lysine = [E2 ubiquitin-conjugating enzyme]-L-cysteine + N(6)-ubiquitinyl-[acceptor protein]-L-lysine.
  Evidence for the pathway: by sequence model
Member: Ubiquitin-conjugating enzyme E2 RAD6, gene RAD6, UniProt J4KQN3, EC 2.3.2.23
  S-ubiquitinyl-[E1 ubiquitin-activating enzyme]-L-cysteine + [E2 ubiquitin-conjugating enzyme]-L-cysteine = [E1 ubiquitin-activating enzyme]-L-cysteine + S-ubiquitinyl-[E2 ubiquitin-conjugating enzyme]-L-cysteine.
  Function: Catalyzes the covalent attachment of ubiquitin to other proteins (PubMed:38246123). Required for asexual and insect-pathogenic lifecycles, solar UV damage repair, and genomic expression (PubMed:38246123). Plays an important role in photoreactivation of UVB-impaired conidia. The high activity of Rad6 in photoreactivation in vivo is derived from its link to a protein complex cored by the photolyase regulators WC1 and WC2 via the strong interactions of RAD6 with the E3 partner RAD18 and RAD18 with WC2 (PubMed:38246123).
  Evidence for the pathway: by sequence model

Pathway: protein ubiquitination (protein modification) in Beauveria bassiana (strain ARSEF 2860) (White muscardine disease fungus) (Tritirachium shiotae).
